Automatic matches of the figure's words to Homo sapiens gene names (unchecked): MAT1A, GSC, PLA2G15, ACSS2, ACCS, CALCR, KLK15, CA2, SLC25A20, CTSL, NLN, SLC26A4, PTGDS, ALDH3A2, CS, CAVIN2, C1QA, C1QB, C1QC, C1R, C1S, CHN2, NKX2-1, RUNX2

Caption: Increased gene expression during the four developmental stages of flowers is shown by thick green arrows, while decreased gene expression is shown by thick red arrows. The enzymes or genes are indicated alongside the arrows. The dashed lines suggest that there are multiple steps. Carotenes are shown in orange, and light gold indicates xanthophylls. ABA-related genes are shown in yellow, and ethylene-related genes are shown in light green. CCDs (orange arrows) regulate carotenoid accumulation. Plastoglobule-localized metallopeptidase 48 (PGM48) is hypothesized to regulate CCD4. The orange protein regulates PSY activity, acting as a chaperone. ClpB3 (red arrow) regulates the activity of DXS, acting as an enzyme in the MEP pathway
Paper: Chromosome-scale assembly of the Dendrobium chrysotoxum genome enhances the understanding of orchid evolution. Yongxia Zhang, et al. Hortic Res. 2021;8:183. PMC8408244, F6
Pathway figure: Gene expression patterns among the interactions between carotenoids, the ABA and ethylene biosynthesis pathways, and regulatory mechanisms in D. chrysotoxum (adapted from Watkins and Pogson, Yin et al., Nisar et al., Sun et al., and Finkelstein)
